Regulon: MleR regulon
Organism: Lactobacillus rhamnosus GG
Source: RegPrecise 3
Regulator type: Transcription factor
Regulation mode: activator
Size: 3 genes in 2 operons
Method: comparative genomics reconstruction; positions are relative to the first gene's start codon
Biological process: Malate utilization
Effector: L-malate
Regulator family: LysR
Regulator locus tag: LGG_00725
Regulog: MleR - Lactobacillaceae

Regulated operons:
- mleR. Site: GATAAAATATTTTTATA at -322 (score 5.7). Genes: mleR (LGG_00725): Malate utilization transcrtional regulator MleR, LysR family.
- mleS-mleP. Site: TATAAAAATATTTTATC at -118 (score 5.7). Genes: mleS (LGG_00726): Malolactic enzyme; mleP (LGG_00727): L-malate permease.
